ERLIN1: innate immunity interactions
Curated in InnateDB. Organism: Homo sapiens.

- EGR1 interacts with ERLIN1 (physical association; ERLIN1 dna). chromatin immunoprecipitation assay, lymphocyte, chronic myeloid leukemia cell line, PMID 20690147
- ERLIN1 physically interacts with MAP3K7 (physical interaction). coimmunoprecipitation, kidney cell line, PMID 16893890
- PEBP1 physically interacts with ERLIN1 (physical interaction). anti tag coimmunoprecipitation, fibroblast, kidney, PMID 11585904
- SUZ12 interacts with ERLIN1 (physical association). anti bait coimmunoprecipitation, epithelial cell, prostate gland, PMID 24457600; affinity chromatography technology, PMID 24457600